# ATP diphosphohydrolase (diphosphate-forming)
KEGG reaction R00087
Also called: ATP pyrophosphohydrolase

Equation:
ATP + H2O <=> AMP + Diphosphate

Compounds:
  H2O (C00001, H2O)
  ATP (C00002, C10H16N5O13P3)
  Diphosphate (C00013, H4P2O7)
  AMP (C00020, C10H14N5O7P)

Substrate-product pairs:
  ATP / AMP (RC00002)

Pathways:
  Purine metabolism (map00230)
  Metabolic pathways (map01100)
  Nucleotide metabolism (map01232)

Enzymes:
  ATP diphosphatase (EC 3.6.1.8)
  3.6.1.20 5'-acylphosphoadenosine hydrolase (EC 3.6.1.9)
  3-cyano-L-homoalanine synthase (EC 4.2.1.186)

Orthologs:
  ectonucleotide pyrophosphatase/phosphodiesterase family member 1/3 (ENPP1_3, CD203, K01513): human ENPP1, ENPP3; Arabidopsis AT4G29680
  nucleoside triphosphate diphosphatase (mazG, K04765): E. coli mazG

Comment:
  the first step of two-step reaction (see R13610, R00087+R16308+R13609)

Cross-references:
  RHEA: 14248
